Involvement of NLRP3-inflammasome pathway in noise-induced hearing loss
Involvement of NLRP3-inflammasome pathway in noise-induced hearing loss. Na Sai, et al. Neural Regen Res. 2022 Dec;17(12):2750-2754. PMC9165387, F5

The possible pathways of NLRP3-inflammasomes involved in NIHL.The first signal: noise stimulation activates the NF-κB signaling pathway via TLRs, increasing the production of NLRP3, pro-IL-18, and pro-IL-1β. The second signal: the NLRP3-inflammasome, IL-18 and IL-1β are activated by the buildup of ROS caused by acoustic trauma, which further promotes inflammation. ASC: Apoptosis-associated speck-like protein containing CARD; IL: interleukin; NF-κB: nuclear factor kappa-B; ROS: reactive oxygen species; TLR: Toll-like receptors; TNF: tumor necrosis factor.

Text mining of the figure suggests these Homo sapiens genes: IL18, NLRP3, STS, PYCARD, TNF, IL6, ITPRIP, TLR1, TLR2, TLR3, TLR4, TLR5, TLR6, TLR7, TLR8, TLR9, TLR10, NFKB1
